Large1, Dmd mouse PMID:23798567
Organism: Mus musculus
Type: Gene Ontology causal activity model

Activities:
1. activity of Dmd [genetic interaction: PMID 23798567]
   is causally upstream of or within multicellular organism growth [genetic interaction: PMID 23798567]

2. activity of Large1 [genetic interaction: PMID 23798567]
   is causally upstream of or within multicellular organism growth [genetic interaction: PMID 23798567]

3. activity of Dmd [genetic interaction: PMID 23798567]
   is causally upstream of or within multicellular organismal reproductive process [genetic interaction: PMID 23798567]

4. activity of Large1 [genetic interaction: PMID 23798567]
   is causally upstream of or within multicellular organismal reproductive process [genetic interaction: PMID 23798567]

5. activity of Dmd [genetic interaction: PMID 23798567]
   is causally upstream of or within striated muscle contraction [genetic interaction: PMID 23798567]

6. activity of Large1 [genetic interaction: PMID 23798567]
   is causally upstream of or within striated muscle contraction [genetic interaction: PMID 23798567]

7. activity of Dmd [genetic interaction: PMID 23798567]
   is causally upstream of or within walking behavior [genetic interaction: PMID 23798567]

8. activity of Large1 [genetic interaction: PMID 23798567]
   is causally upstream of or within walking behavior [genetic interaction: PMID 23798567]

9. activity of Dmd [genetic interaction: PMID 23798567]
   is causally upstream of or within determination of adult lifespan [genetic interaction: PMID 23798567]

10. activity of Large1 [genetic interaction: PMID 23798567]
   is causally upstream of or within determination of adult lifespan [genetic interaction: PMID 23798567]

11. activity of Dmd [genetic interaction: PMID 23798567]
   is causally upstream of or within bone development [genetic interaction: PMID 23798567]

12. activity of Large1 [genetic interaction: PMID 23798567]
   is causally upstream of or within bone development [genetic interaction: PMID 23798567]

13. activity of Dmd [genetic interaction: PMID 23798567]
   is causally upstream of or within limb development [genetic interaction: PMID 23798567]

14. activity of Large1 [genetic interaction: PMID 23798567]
   is causally upstream of or within limb development [genetic interaction: PMID 23798567]

15. activity of Dmd [genetic interaction: PMID 23798567]
   is causally upstream of or within connective tissue development [genetic interaction: PMID 23798567]

16. activity of Large1 [genetic interaction: PMID 23798567]
   is causally upstream of or within connective tissue development [genetic interaction: PMID 23798567]

17. activity of Dmd [genetic interaction: PMID 23798567]
   is causally upstream of or within striated muscle cell development [genetic interaction: PMID 23798567]

18. activity of Large1 [genetic interaction: PMID 23798567]
   is causally upstream of or within striated muscle cell development [genetic interaction: PMID 23798567]

19. activity of Dmd [genetic interaction: PMID 23798567]
   is causally upstream of or within gene expression [genetic interaction: PMID 23798567]

20. activity of Large1 [genetic interaction: PMID 23798567]
   is causally upstream of or within gene expression [genetic interaction: PMID 23798567]

Gene products: Dmd, Large1